Pathway figure: The sphingolipid rheostat in AD context
Paper: Reduced sphingosine kinase-1 and enhanced sphingosine 1-phosphate lyase expression demonstrate deregulated sphingosine 1-phosphate signaling in Alzheimer’s disease. Johnatan Ceccom, et al. Acta Neuropathol Commun. 2014;2:12-12. PMC3912487, F1
Possible Homo sapiens genes, matched automatically to the figure's text: IGF1, BACE1, SPHK1, SPHK2, HDAC1, HDAC2

Caption: Schematic representation of the sphingolipid rheostat in AD context. Ceramide can be generated de novo or by hydrolysis of sphingomyelin by sphingomyelinase. Ceramide is subsequently metabolized by ceramidase to generate sphingosine which in turn produces sphingosine 1-phosphate through phosphorylation by sphingosine kinase-1 and sphingosine kinase-2. All these reactions are reversible. Sphingosine 1-phosphate can be catabolized into hexadecenal + phospho-ethanolamine by the action of sphingosine 1-phosphate lyase. Sphingosine 1-phosphate exerts intracellular signaling which can promote, calcium mobilization, epigenetic modulation and survival effects. S1P has also extracellular effects by signaling through 5 G protein-coupled receptors. The agonist FTY720 can bind S1P1,3,4,5. IGF-1/IGF-1R signaling pathway is able to activate SphK1, inducing its translocation to the plasma membrane. In AD, Aβ peptide is able to upregulate sphingomyelinase activity which consequently increases the level of ceramide. In turn, ceramide stabilizes BACE-1 which increases APP cleavage leading to generation of Aβ peptide []. S1P level as IGF-1R level are decreased in AD []. SMSyn, sphingomyelin synthase; SMase, sphingomyelinase; Cerase, ceramidase; CerSyn, ceramide synthase; Sph, sphingosine; SphK1/2, sphingosine kinase 1/2; S1Pase, sphingosine 1-phosphate phosphatase.
